Perindopril
Mus musculus, Comparative Toxicogenomics Database, MeSH D020913

Interactions in context:
- Perindopril inhibits the reaction [Diethylnitrosamine results in increased expression of AFP protein] (PMID 29859236)
- [Perindopril co-treated with AM6545] inhibits the reaction [Streptozocin results in increased expression of AGTR1A protein] (PMID 30184259)
- Perindopril inhibits the reaction [Streptozocin results in increased expression of AGTR1A mRNA] (PMID 30184259)
- Perindopril inhibits the reaction [Streptozocin results in increased expression of AGTR1A protein] (PMID 30184259)
- Perindopril inhibits the reaction [Streptozocin results in increased expression of ALB protein] (PMID 30184259)
- Perindopril inhibits the reaction [AM6545 inhibits the reaction [Streptozocin results in decreased expression of ARG1 mRNA]] (PMID 30184259)
- [AM6545 co-treated with Perindopril] inhibits the reaction [Streptozocin results in increased expression of CCL2 mRNA] (PMID 30184259)
- [AM6545 co-treated with Perindopril] inhibits the reaction [Streptozocin results in increased expression of CCL2 protein] (PMID 30184259)
- AM6545 promotes the reaction [Perindopril inhibits the reaction [Streptozocin results in increased expression of CCL3 mRNA]] (PMID 30184259)
- Perindopril inhibits the reaction [Streptozocin results in increased expression of CCL3 mRNA] (PMID 30184259)
- Perindopril promotes the reaction [AM6545 inhibits the reaction [Streptozocin results in increased expression of CCL3 mRNA]] (PMID 30184259)
- Perindopril inhibits the reaction [Diethylnitrosamine results in increased expression of CCND1 mRNA] (PMID 29859236)
- [AM6545 co-treated with Perindopril] inhibits the reaction [Streptozocin results in increased expression of CCR2 mRNA] (PMID 30184259)
- Perindopril inhibits the reaction [Streptozocin results in increased expression of CCR2 mRNA] (PMID 30184259)
- AM6545 promotes the reaction [Perindopril inhibits the reaction [Streptozocin results in decreased expression of CD163 mRNA]] (PMID 30184259)
- Perindopril inhibits the reaction [Streptozocin results in decreased expression of CD163 mRNA] (PMID 30184259)
- Perindopril promotes the reaction [AM6545 inhibits the reaction [Streptozocin results in decreased expression of CD163 mRNA]] (PMID 30184259)
- AM6545 promotes the reaction [Perindopril inhibits the reaction [Streptozocin results in increased expression of CD68 mRNA]] (PMID 30184259)
- Perindopril inhibits the reaction [Streptozocin results in increased expression of CD68 mRNA] (PMID 30184259)
- Perindopril promotes the reaction [AM6545 inhibits the reaction [Streptozocin results in increased expression of CD68 mRNA]] (PMID 30184259)
- [AM6545 co-treated with Perindopril] inhibits the reaction [Streptozocin results in increased expression of FN1 mRNA] (PMID 30184259)
- Perindopril inhibits the reaction [Streptozocin results in increased expression of FN1 mRNA] (PMID 30184259)
- Perindopril inhibits the reaction [Streptozocin results in increased expression of FN1 protein] (PMID 30184259)
- Perindopril inhibits the reaction [Diethylnitrosamine results in increased activity of GPT protein] (PMID 29859236)
- AM6545 promotes the reaction [Perindopril inhibits the reaction [Streptozocin results in increased expression of ICAM1 mRNA]] (PMID 30184259)
- AM6545 promotes the reaction [Perindopril inhibits the reaction [Streptozocin results in increased expression of ICAM1 protein]] (PMID 30184259)
- Perindopril inhibits the reaction [Streptozocin results in increased expression of ICAM1 mRNA] (PMID 30184259)
- Perindopril inhibits the reaction [Streptozocin results in increased expression of ICAM1 protein] (PMID 30184259)
- Perindopril promotes the reaction [AM6545 inhibits the reaction [Streptozocin results in increased expression of ICAM1 mRNA]] (PMID 30184259)
- Perindopril promotes the reaction [AM6545 inhibits the reaction [Streptozocin results in increased expression of ICAM1 protein]] (PMID 30184259)
- Perindopril inhibits the reaction [Diethylnitrosamine results in increased expression of MMP2 protein] (PMID 29859236)
- AM6545 promotes the reaction [Perindopril inhibits the reaction [Streptozocin results in decreased expression of MRC1 mRNA]] (PMID 30184259)
- Perindopril inhibits the reaction [Streptozocin results in decreased expression of MRC1 mRNA] (PMID 30184259)
- Perindopril promotes the reaction [AM6545 inhibits the reaction [Streptozocin results in decreased expression of MRC1 mRNA]] (PMID 30184259)
- Perindopril inhibits the reaction [Diethylnitrosamine results in decreased expression of NFKB1 protein] (PMID 29859236)
- AM6545 promotes the reaction [Perindopril inhibits the reaction [Streptozocin results in increased expression of NOS2 mRNA]] (PMID 30184259)
- Perindopril inhibits the reaction [Streptozocin results in increased expression of NOS2 mRNA] (PMID 30184259)
- Perindopril promotes the reaction [AM6545 inhibits the reaction [Streptozocin results in increased expression of NOS2 mRNA]] (PMID 30184259)
- AM6545 promotes the reaction [Perindopril inhibits the reaction [Streptozocin results in decreased expression of NPHS1 mRNA]] (PMID 30184259)
- AM6545 promotes the reaction [Perindopril inhibits the reaction [Streptozocin results in decreased expression of NPHS1 protein]] (PMID 30184259)
- Perindopril inhibits the reaction [Streptozocin results in decreased expression of NPHS1 mRNA] (PMID 30184259)
- Perindopril inhibits the reaction [Streptozocin results in decreased expression of NPHS1 protein] (PMID 30184259)
- Perindopril promotes the reaction [AM6545 inhibits the reaction [Streptozocin results in decreased expression of NPHS1 mRNA]] (PMID 30184259)
- Perindopril promotes the reaction [AM6545 inhibits the reaction [Streptozocin results in decreased expression of NPHS1 protein]] (PMID 30184259)
- AM6545 promotes the reaction [Perindopril inhibits the reaction [Streptozocin results in decreased expression of NPHS2 mRNA]] (PMID 30184259)
- AM6545 promotes the reaction [Perindopril inhibits the reaction [Streptozocin results in decreased expression of NPHS2 protein]] (PMID 30184259)
- Perindopril inhibits the reaction [Streptozocin results in decreased expression of NPHS2 mRNA] (PMID 30184259)
- Perindopril inhibits the reaction [Streptozocin results in decreased expression of NPHS2 protein] (PMID 30184259)
- Perindopril promotes the reaction [AM6545 inhibits the reaction [Streptozocin results in decreased expression of NPHS2 mRNA]] (PMID 30184259)
- Perindopril promotes the reaction [AM6545 inhibits the reaction [Streptozocin results in decreased expression of NPHS2 protein]] (PMID 30184259)
- Perindopril inhibits the reaction [Diethylnitrosamine results in increased phosphorylation of RELA protein] (PMID 29859236)
- Perindopril inhibits the reaction [Diethylnitrosamine results in increased expression of TGFB1 protein] (PMID 29859236)
- AM6545 promotes the reaction [Perindopril inhibits the reaction [Streptozocin results in increased expression of TNF mRNA]] (PMID 30184259)
- AM6545 promotes the reaction [Perindopril inhibits the reaction [Streptozocin results in increased expression of TNF protein]] (PMID 30184259)
- Perindopril inhibits the reaction [Diethylnitrosamine results in increased expression of TNF protein] (PMID 29859236)
- Perindopril inhibits the reaction [Streptozocin results in increased expression of TNF mRNA] (PMID 30184259)
- Perindopril inhibits the reaction [Streptozocin results in increased expression of TNF protein] (PMID 30184259)
- Perindopril promotes the reaction [AM6545 inhibits the reaction [Streptozocin results in increased expression of TNF mRNA]] (PMID 30184259)
- Perindopril promotes the reaction [AM6545 inhibits the reaction [Streptozocin results in increased expression of TNF protein]] (PMID 30184259)
- Perindopril inhibits the reaction [Diethylnitrosamine results in increased expression of VEGFA protein] (PMID 29859236)

Effects on cell and tissue processes:
- AM6545 promotes the reaction [Perindopril inhibits the reaction [Streptozocin results in increased cell migration]], in Kidney Glomerulus, Monocytes (PMID 30184259)
- Perindopril inhibits the reaction [Streptozocin results in increased cell migration], in Kidney Glomerulus, Monocytes (PMID 30184259)
- Perindopril promotes the reaction [AM6545 inhibits the reaction [Streptozocin results in increased cell migration]], in Kidney Glomerulus, Monocytes (PMID 30184259)
- AM6545 promotes the reaction [Perindopril inhibits the reaction [Streptozocin results in increased macrophage migration]], in Kidney Glomerulus, Macrophages (PMID 30184259)
- Perindopril inhibits the reaction [Streptozocin results in increased macrophage migration], in Kidney Glomerulus, Macrophages (PMID 30184259)
- Perindopril promotes the reaction [AM6545 inhibits the reaction [Streptozocin results in increased macrophage migration]], in Kidney Glomerulus, Macrophages (PMID 30184259)
